Tricarboxylic acid cycle in Chlamydia trachomatis serovar A (strain ATCC VR-571B / DSM 19440 / HAR-13)

Class: Carbohydrate metabolism

Sub-pathway: succinate from succinyl-CoA (ligase route)
Step 1 of 1: Succinate--CoA ligase [ADP-forming] subunit beta, gene sucC (CTA_0895), UniProt Q3KKL8, EC 6.2.1.5
  succinyl-CoA + ADP + phosphate => succinate + ATP + CoA [RHEA:17661]
  succinyl-CoA + GDP + phosphate => GTP + succinate + CoA [RHEA:22120]
  Cofactors: Mg(2+)
  Evidence for the pathway: by sequence model
